pinosylvin
Homo sapiens, Comparative Toxicogenomics Database, MeSH C049032

Pinosylvin results in decreased expression of mRNA:
- ABCB10, ABCE1, ARHGAP29, BAG2, BCAP29, CBX3, CDCA2, CDK2AP1, CDK8, CENPF, CHAF1B, CKS2, COX5A, COX7C, DHX15, DLEU2, DSG1, ENO1, FDPS, FH, GNAI1, GTF2H5, H3-3B, HSP90AB1, ID2, IDI1, IL1RAP, KBTBD6, LSM6, MCM5, METAP2, MEX3D, MRPL14, MRPL41, NUP35, OAZ1, PCNA, PPAT, PTGES2, RAD23B, RBBP8, RBX1, RRM2, SERBP1, SRSF3, SNRPB2, SNRPG, SRSF10, SRSF11, SSBP1, TIMM13, TMPRSS3, TNRC6C, TUBA1B, TUBB, UBE2D1, UBXN2A, USP22, ZBTB44, ZNF100, ZNF207, NOAZFP, ZNF92 (PMID 23333577)

Pinosylvin results in increased expression of mRNA:
- ART1, CDKN1A, CEP290, CHD1, DCHS2, ERCC1, ETFB, FBXO8, FTH1, GADD45A, GDF15, HAL, HMOX2, IRF2BP1, JAG1, LRRC25, MT4, POLR2J, PXMP4, SEC22B, SGTA, SLC38A2, STX6, TBC1D25, TMED2, TSC22D1, UCHL1, USP7 (PMID 23333577)

Pinosylvin results in decreased expression of protein:
- CCNA2, CCND1, CCNE1, CDK2, CDK4, MYC, RB1 (PMID 23333577)

Pinosylvin results in increased expression of protein:
- GDF15, TP53 (PMID 23333577)

Pinosylvin results in decreased expression of protein modified form:
- PTK2, SRC (PMID 23333577)

Interactions in context:
- [pinosylvin affects the localization of and results in decreased activity of CTNNB1 protein] which results in decreased expression of BIRC5 mRNA (PMID 23333577)
- [pinosylvin affects the localization of and results in decreased activity of CTNNB1 protein] which results in decreased expression of BMP4 mRNA (PMID 23333577)
- [pinosylvin affects the localization of and results in decreased activity of CTNNB1 protein] which results in decreased expression of CCND1 mRNA (PMID 23333577)
- pinosylvin affects the localization of and results in decreased activity of CTNNB1 protein (PMID 23333577)
- [pinosylvin affects the localization of and results in decreased activity of CTNNB1 protein] which results in decreased expression of ID2 mRNA (PMID 23333577)
- [pinosylvin affects the localization of and results in decreased activity of CTNNB1 protein] which results in decreased expression of MMP7 mRNA (PMID 23333577)
- [pinosylvin affects the localization of and results in decreased activity of CTNNB1 protein] which results in decreased expression of MYC mRNA (PMID 23333577)

Effects on cell and tissue processes:
- pinosylvin affects negative regulation of canonical Wnt signaling pathway, in HCT116 Cells (PMID 23333577)
- pinosylvin affects negative regulation of cell population proliferation, in HCT116 Cells (PMID 23333577)
- pinosylvin affects negative regulation of ERK1 and ERK2 cascade, in HCT116 Cells (PMID 23333577)
- pinosylvin affects negative regulation of phosphatidylinositol 3-kinase signaling, in HCT116 Cells (PMID 23333577)
- pinosylvin affects negative regulation of protein kinase B signaling, in HCT116 Cells (PMID 23333577)
- pinosylvin affects regulation of cell cycle, in HCT116 Cells (PMID 23333577)
